Curated chemical-gene interactions, Comparative Toxicogenomics Database
Organism: organism not stated

Effects on cell and tissue processes:
- the compound results in increased ATP hydrolysis activity, in Sarcoplasmic Reticulum (PMID 2971665)
- the compound affects calcium ion transport, in Sarcoplasmic Reticulum (PMID 2971665)
- [the compound results in increased response to UV-A] which results in decreased cell population proliferation, in Spleen, Cells (PMID 1831020)
- [the compound results in increased response to UV-A] which results in decreased cell population proliferation, in Epidermis, Cells (PMID 1831020)

Compound: 3,3',4',5-tetrachlorosalicylanilide (MeSH C003390)
